Organism: Rattus norvegicus
Source: PhosphoSitePlus regulatory sites

Modified sites with a known effect (1):
- S34 phosphorylation: FLLKTDGsFIGYKEK | domain PH | function: enzymatic activity, inhibited | PMID 17308302

Protein: Akt3 (AKT serine/threonine kinase 3)
Protein type: EC 2.7.11.1; KINASE; Kinase, protein; Protein kinase, AGC; Protein kinase, Ser/Thr (non-receptor)
UniProt: Q63484
